MNXR117013: reaction in the MetaNetX namespace

Reaction: adenosine 3',5'-bisphosphate + H(+) + [dermatan-sulfate] containing 2-O-sulfo-alpha-L-iduronate = 3'-phosphoadenylyl sulfate + dermatan-[core protein]
Mass and charge balanced.
Compounds:
- adenosine 3',5'-bisphosphate (MNXM1103458; chebi:58343), C10H11N5O10P2, charge -4, SMILES NC1=NC=NC2=C1N=CN2[C@@H]1O[C@H](COP(=O)([O-])[O-])[C@@H](OP(=O)([O-])[O-])[C@H]1O
- H(+) (MNXM1; mnx:PROTON), H, charge 1, SMILES [H+]
- [dermatan-sulfate] containing 2-O-sulfo-alpha-L-iduronate (MNXM739879; metacycM:Dermatan-sulfate-L-IdoA2S), C54H78N3O47S*3, charge -4, SMILES [*]N[C@@H](CO[C@@H]1OC[C@@H](O[C@@H]2O[C@H](CO)[C@H](O)[C@H](O[C@@H]3O[C@H](CO)[C@H](O)[C@H](O[C@@H]4O[C@H](C(=O)[O-])[C@@H](O[C@@H]5O[C@H](CO)[C@H](O)[C@H](O[C@@H]6O[C@@H](C(=O)[O-])[C@@H](O[C@@H]7O[C@H](CO)[C@H](O)[C@H](OC8O[C@@H](C(=O)[O-])[C@@H](O[*])[C@H](O)[C@H]8O)[C@H]7NC(C)=O)[C@H](O)[C@H]6OS(=O)(=O)[O-])[C@H]5NC(C)=O)[C@H](O)[C@H]4O)[C@H]3O)[C@H]2O)[C@H](O)[C@H]1O)C([*])=O
- 3'-phosphoadenylyl sulfate (MNXM1104555; chebi:58339), C10H11N5O13P2S, charge -4, SMILES NC1=NC=NC2=C1N=CN2[C@@H]1O[C@H](COP(=O)([O-])OS(=O)(=O)[O-])[C@@H](OP(=O)([O-])[O-])[C@H]1O
- dermatan-[core protein] (MNXM5123; metacycM:DERMATAN-L-IDURONATE), C54H79N3O44*3, charge -3, SMILES [*]N[C@@H](CO[C@@H]1OC[C@@H](O[C@@H]2O[C@H](CO)[C@H](O)[C@H](O[C@@H]3O[C@H](CO)[C@H](O)[C@H](O[C@@H]4O[C@@H](C(=O)[O-])[C@@H](O[C@@H]5O[C@H](CO)[C@H](O)[C@H](O[C@@H]6O[C@@H](C(=O)[O-])[C@@H](O[C@@H]7O[C@H](CO)[C@H](O)[C@H](O[C@@H]8O[C@@H](C(=O)[O-])[C@@H](O[*])[C@H](O)[C@H]8O)[C@H]7NC(C)=O)[C@H](O)[C@H]6O)[C@H]5NC(C)=O)[C@H](O)[C@H]4O)[C@H]3O)[C@H]2O)[C@H](O)[C@H]1O)C([*])=O
EC numbers: 2.8.2

The same reaction in each source database:
- MetaCyc RXN-11561: dermatan-[core protein] + 3'-phosphoadenylyl-sulfate => [dermatan-sulfate] containing 2-O-sulfo-alpha-L-iduronate + adenosine 3',5'-bisphosphate + H+
